Pathway figure: Summarized pathway of folic acid metabolism, including bacterial de novo synthesis, reduction and TS-mediated feedback loop
Paper: Folic Acid Antagonists: Antimicrobial and Immunomodulating Mechanisms and Applications. Daniel Fernández-Villa, et al. Int J Mol Sci. 2019 Oct;20(20):4996. PMC6829374, F2

Caption: Summarized pathway of folic acid metabolism, including bacterial de novo synthesis, reduction and TS-mediated feedback loop. Principal enzymes targeted by antifolates are highlighted in green circles. Examples of the different inhibitors are listed in the blue boxes. Small dark grey circles over the arrows indicate an enzymatic reaction. Abbreviations (Abbs.): DHP = dihydropteroate, DHP-PPi = dihydropteroate pyrophosphate, DHPS = dihydropteroate synthase, DHF = dihydrofolate, DHFR = dihydrofolate reductase, Gly = glycine, GTP = guanosine triphosphate, His = histidine, HomoCys = homocysteine, Met = methionine, PABA = p-aminobenzoic acid, Ser = serine, THF = tetrahydrofolate, and TS = thymidylate synthase.
